One subsystem of OptFlux repository model iCM925, a genome-scale metabolic model of an organism that the file does not name: 8 reactions and 14 genes.

reaction | equation | compartment | EC | gene rule | PMID
6-phospho-beta-glucosidase | h2o + salc6p → 2hymeph + g6p | cytoplasm | 3.2.1.86 | Cbei_4805 or Cbei_0700 | -
Arbutin 6-phosphate glucohydrolase | arbt6p + h2o → g6p + hqn | cytoplasm | 3.2.1.86 | Cbei_4805 or Cbei_0701 | -
ALCD2 | etoh + nad ⇌ acald + h + nadh | cytoplasm | - | Cbei_0305 | -
CAT2 | etoh + h2o2 → acald + 2 h2o | cytoplasm | - | Cbei_4834 | -
DGPR | g3p + h2o + nadp → 3pg + 2 h + nadph | cytoplasm | - | Cbei_2282 or Cbei_2572 | -
Phosphoglycerate mutase | 2pg ⇌ 3pg | cytoplasm | 5.4.2.1, 5.4.2.11, 5.4.2.12 | Cbei_0600 or Cbei_1759 or Cbei_3424 or Cbei_3922 | -
Enolase | 2pg ⇌ h2o + pep | cytoplasm | 4.2.1.11 | Cbei_0602 or Cbei_3627 | -
Glyceraldehyde-3-phosphate dehydrogenase | g3p + nad + pi ⇌ 13dpg + h + nadh | cytoplasm | 1.2.1.12, 1.2.1.59 | Cbei_0597 | -

Subsystem: Glycolysis / Gluconeogenesis